Wnt signaling pathway (part 1 of 3)
Source: PANTHER, through Pathway Commons. Organism: Homo sapiens.
Pathway Commons derived these pairs by rule from the database's reactions. Any PMIDs belong to those reactions, and may not test the pair.

Relations between its molecules:
- 1D-myo-inositol 1,4,5-trisphosphate affects ITPR1 [PMID 13678960, 15343367, 33408296]; ITPR2; ITPR3 [PMID 13678960, 15343367].
- diglyceride affects PRKCA, PRKCB, PRKCG, PRKCH, PRKCI, PRKCZ [PMID 13678960]; PRKCD [PMID 11399424, 11749377, 13678960, 16216232, 16678913]; PRKCE [PMID 11749377, 13678960, 16678913]; PRKCQ [PMID 13678960, 15221855, 15343367].
- calcium(2+) affects PPP3CA, PPP3R1 [PMID 8524402, 8631904, 9660947, 11015619, 11123943, 14681455 and 9 more]; PPP3CB, PPP3CC [PMID 8631904, 9660947, 11015619, 11123943, 14681455, 15757646 and 5 more]; PPP3R2 [PMID 8631904, 9660947, 11015619, 11123943, 14681455, 15757646 and 8 more]; PRKCA, PRKCB, PRKCD, PRKCE, PRKCG, PRKCH, PRKCI, PRKCQ, PRKCZ.
- Each of ARR3, ARRB1, ARRB2, CSNK2A2, CSNK2A3, CSNK2B, DACT1, SAG changes the state of CSNK1A1, CSNK1A1L, CSNK1D, CSNK1E, CSNK1G2, CSNK1G3, GSK3B.
- Each of CER1, FRZB, SFRP4, SFRP5 changes the state of FSTL1, WNT1, WNT10A, WNT10B, WNT11, WNT16, WNT2, WNT2B, WNT3, WNT3A, WNT4, WNT5A, WNT5B, WNT6, WNT7A, WNT7B, WNT8A, WNT8B, WNT9A, WNT9B.
- CSNK1A1 changes the state of ARR3, ARRB1, ARRB2, DACT1, SAG; DVL1 [PMID 15747065].
- Each of CSNK1A1L, CSNK1D, CSNK1G3 changes the state of ARR3, ARRB1, ARRB2, DACT1, SAG.
- CSNK1E changes the state of ARR3, ARRB1, ARRB2, DACT1, SAG; DVL2 [PMID 10517632, 10535959, 10656974, 11425858, 11818547, 12556519 and 8 more]; DVL3 [PMID 10517632, 10535959, 10656974, 11425858, 11818547, 12556519 and 6 more].
- CSNK1G2 changes the state of ARR3, ARRB1, ARRB2, DACT1, SAG; DVL1, DVL2, DVL3 [PMID 11336703, 14731402, 15084453, 16341016, 16341017, 17569865].
- CTBP1 changes the state of LEF1, SMAD1, SMAD5, TCF7L1, TCF7L2; SMAD4 [PMID 9707553, 9722503, 10199400, 10485843, 10575014, 10722728 and 6 more].
- Each of CTBP2, HDAC3, HDAC8, TLE1, TLE2, TLE3, TLE4, TLE6 changes the state of LEF1, SMAD1, SMAD4, SMAD5, TCF7L1, TCF7L2.
- Each of DVL1, DVL2, DVL3 changes the state of CSNK1A1L, CSNK1D, CSNK1E, CSNK1G2, CSNK1G3; CSNK1A1, GSK3B [PMID 10421629, 17318175, 17529994, 17569865, 18339531, 19107203 and 4 more].
- Each of FSTL1, FZD10, FZD9, WNT10A, WNT10B, WNT11, WNT16, WNT2, WNT2B, WNT3, WNT4, WNT5B, WNT6, WNT7A, WNT7B, WNT8A, WNT8B, WNT9A, WNT9B changes the state of ARR3, ARRB1, ARRB2, DACT1, DVL1, DVL2, DVL3, GNA11, GNA14, GNA15, GNAQ, GNB1, GNB2, GNB3, GNB4, GNG10, GNG12, GNG13, GNG2, GNG3, GNG4, GNG5, GNG7, GNG8, SAG.
- FZD1 changes the state of ARR3, ARRB1, ARRB2, DACT1, DVL3, GNA11, GNA14, GNA15, GNAQ, GNB1, GNB2, GNB3, GNB4, GNG10, GNG12, GNG13, GNG2, GNG3, GNG4, GNG5, GNG7, GNG8, SAG; DVL1 [PMID 15747065]; DVL2 [PMID 19379695, 23535009].
- Each of FZD2, FZD3, FZD4, FZD8 changes the state of ARR3, ARRB1, ARRB2, DACT1, DVL1, DVL3, GNA11, GNA14, GNA15, GNAQ, GNB1, GNB2, GNB3, GNB4, GNG10, GNG12, GNG13, GNG2, GNG3, GNG4, GNG5, GNG7, GNG8, SAG; DVL2 [PMID 19379695, 23535009].
- Each of FZD5, FZD7 changes the state of ARR3, ARRB1, ARRB2, DACT1, GNA11, GNA14, GNA15, GNAQ, GNB1, GNB2, GNB3, GNB4, GNG10, GNG12, GNG13, GNG2, GNG3, GNG4, GNG5, GNG7, GNG8, SAG; DVL1, DVL3 [PMID 11779461, 12839624, 15121866, 15509575, 18606138, 18615587 and 1 more]; DVL2 [PMID 11779461, 12839624, 15121866, 15509575, 18606138, 18615587 and 3 more].
- Each of FZD6, WNT3A changes the state of ARR3, ARRB1, ARRB2, DACT1, GNA11, GNA14, GNA15, GNAQ, GNB1, GNB2, GNB3, GNB4, GNG10, GNG12, GNG13, GNG2, GNG3, GNG4, GNG5, GNG7, GNG8, SAG; DVL1, DVL2, DVL3 [PMID 11779461, 12839624, 15121866, 15509575, 18606138, 18615587 and 1 more].
- Each of GNA11, GNA14, GNA15, GNAQ changes the state of ITPR1, ITPR2 [PMID 1333955, 1644792, 2550068, 2841328, 7612269, 7890667 and 18 more]; ITPR3 [PMID 1333955, 1644792, 2550068, 2841328, 7612269, 7890667 and 21 more]; PRKCA [PMID 1319997, 1333955, 1644792, 2550068, 2558572, 2841328 and 42 more]; PRKCB [PMID 1319997, 1333955, 1644792, 2550068, 2558572, 2841328 and 34 more]; PRKCD [PMID 1319997, 1333955, 1644792, 2550068, 2558572, 2841328 and 43 more]; PRKCE [PMID 1319997, 1333955, 1644792, 2550068, 2558572, 2841328 and 34 more]; PRKCG [PMID 1319997, 1333955, 1644792, 2550068, 2558572, 2841328 and 25 more]; PRKCH [PMID 1319997, 1333955, 1644792, 2550068, 2558572, 2841328 and 22 more]; PRKCI; PRKCQ [PMID 1319997, 1333955, 1644792, 2550068, 2558572, 2841328 and 36 more]; PRKCZ [PMID 7612269, 8034732, 11048639, 11118617, 11395409, 16861033].
- Each of HDAC1, HDAC2 changes the state of LEF1, SMAD1, SMAD5, TCF7L1, TCF7L2; SMAD4 [PMID 9679056, 9679060, 9707553, 9722503, 10199400, 10485843 and 11 more].
- LRP5 changes the state of ARR3, ARRB1, ARRB2, DACT1, GNA11, GNA14, GNA15, GNAQ, GNB1, GNB2, GNB3, GNB4, GNG10, GNG12, GNG13, GNG2, GNG3, GNG4, GNG5, GNG7, GNG8, SAG.
- LRP6 changes the state of ARR3, ARRB1, ARRB2, DACT1, GNA11, GNA14, GNA15, GNAQ, GNB1, GNB2, GNB3, GNB4, GNG10, GNG12, GNG13, GNG2, GNG3, GNG4, GNG5, GNG7, GNG8, SAG; DVL1 [PMID 15747065].
- MAP3K7 changes the state of NLK [PMID 10391247, 10488343, 12482967, 12556497, 15473860, 17952062 and 1 more].
- Each of NKD1, NKD2 changes the state of DVL1, DVL2, DVL3.
- NLK changes the state of TCF7L1 [PMID 10380924, 10391247, 12556497, 15066285, 15473860, 23256519 and 1 more].
- Each of PLCB1, PLCB2, PLCB3 changes the state of ITPR1, ITPR2 [PMID 1333955, 1374290, 1376928, 1599430, 1644792, 1705565 and 26 more]; ITPR3 [PMID 1333955, 1374290, 1376928, 1599430, 1644792, 1705565 and 29 more]; PRKCA [PMID 1319997, 1333955, 1374290, 1376928, 1599430, 1644792 and 68 more]; PRKCB [PMID 1319997, 1333955, 1374290, 1376928, 1599430, 1644792 and 60 more]; PRKCD [PMID 1319997, 1333955, 1374290, 1376928, 1599430, 1644792 and 69 more]; PRKCE [PMID 1319997, 1333955, 1374290, 1376928, 1599430, 1644792 and 60 more]; PRKCG [PMID 1319997, 1333955, 1374290, 1376928, 1599430, 1644792 and 51 more]; PRKCH [PMID 1319997, 1333955, 1374290, 1376928, 1599430, 1644792 and 48 more]; PRKCI; PRKCQ [PMID 1319997, 1333955, 1374290, 1376928, 1599430, 1644792 and 62 more]; PRKCZ [PMID 7612269, 8034732, 11048639, 11118617, 11395409, 16861033].
- PLCB4 changes the state of ITPR1, ITPR2 [PMID 1333955, 1644792, 2550068, 2841328, 7612269, 7890667 and 18 more]; ITPR3 [PMID 1333955, 1644792, 2550068, 2841328, 7612269, 7890667 and 21 more]; PRKCA [PMID 1333955, 1644792, 2550068, 2841328, 7612269, 7890667 and 26 more]; PRKCB [PMID 1333955, 1644792, 2550068, 2841328, 7612269, 7890667 and 24 more]; PRKCD [PMID 1333955, 1644792, 2550068, 2841328, 7499357, 7612269 and 29 more]; PRKCE [PMID 1333955, 1644792, 2550068, 2841328, 7612269, 7890667 and 20 more]; PRKCG [PMID 1333955, 1644792, 2550068, 2841328, 7890667, 8407970 and 15 more]; PRKCH [PMID 1333955, 1644792, 2550068, 2841328, 7890667, 8407970 and 14 more]; PRKCI; PRKCQ [PMID 1333955, 1644792, 2550068, 2841328, 7612269, 7890667 and 22 more]; PRKCZ [PMID 7612269, 8034732, 11048639, 11118617, 11395409, 16861033].
- Each of PPP3CA, PPP3CB changes the state of NFATC1 [PMID 8631904, 8799126, 10770799, 10860980, 11030334, 11080163 and 6 more]; NFATC2, NFATC3 [PMID 8631904, 8799126, 10860980, 11030334, 12975316, 17502104].
- PPP3R1 changes the state of NFATC1 [PMID 8631904, 8799126, 10860980, 11030334, 12015605, 12975316 and 4 more]; NFATC2, NFATC3 [PMID 8631904, 8799126, 10860980, 11030334, 12975316, 17502104].
- Each of SFRP1, SFRP2 changes the state of FSTL1, WNT10A, WNT10B, WNT11, WNT16, WNT2, WNT2B, WNT3, WNT4, WNT5A, WNT5B, WNT6, WNT7A, WNT7B, WNT9A, WNT9B; WNT1, WNT3A, WNT8A, WNT8B [PMID 11029007, 11357136, 11448771, 12205098, 15084453, 15459103 and 4 more].
- WNT1 changes the state of ARR3, ARRB1, ARRB2, DACT1, DVL2, DVL3, GNA11, GNA14, GNA15, GNAQ, GNB1, GNB2, GNB3, GNB4, GNG10, GNG12, GNG13, GNG2, GNG3, GNG4, GNG5, GNG7, GNG8, SAG; DVL1 [PMID 15747065].
- WNT5A changes the state of ARR3, ARRB1, DACT1, GNA11, GNA14, GNA15, GNAQ, GNB1, GNB2, GNB3, GNB4, GNG10, GNG12, GNG13, GNG2, GNG3, GNG4, GNG5, GNG7, GNG8, SAG; ARRB2 [PMID 20685861, 25191754]; DVL1, DVL3 [PMID 11779461, 12839624, 15121866, 15509575, 18606138, 18615587 and 1 more]; DVL2 [PMID 11779461, 12839624, 15121866, 15509575, 18606138, 18615587 and 3 more].
- Each of ACVR1B, ACVR1C, BMPR1A, BMPR1B, MAP3K7CL, TGFBR1 controls phosphorylation of NLK.
- Each of CSNK1A1, CSNK1A1L, CSNK1G2, CSNK1G3, FSTL1, FZD1, FZD10, FZD2, FZD3, FZD4, FZD5, FZD6, FZD7, FZD8, FZD9, LRP5, LRP6, WNT1, WNT10A, WNT10B, WNT11, WNT16, WNT2, WNT2B, WNT3, WNT3A, WNT4, WNT5A, WNT5B, WNT6, WNT7A, WNT7B, WNT8A, WNT8B, WNT9A, WNT9B controls phosphorylation of DVL1, DVL2, DVL3.
- CSNK1D controls phosphorylation of DVL1; DVL2 [PMID 17244647, 19276368, 22609948, 29426949, 31579410, 32888647]; DVL3 [PMID 17244647].
- CSNK1E controls phosphorylation of DVL1 [PMID 10517632, 10535959, 10656974, 11425858, 11818547, 12556519 and 3 more]; DVL2 [PMID 10517632, 10656974, 17244647, 19276368, 22609948, 29426949 and 2 more]; DVL3 [PMID 10517632, 10656974, 17244647, 23749302, 24993822, 27486244].
- MAP3K7 controls phosphorylation of NLK [PMID 10391247, 12482967, 12556497, 17952062, 21118996].
- NLK controls phosphorylation of LEF1 [PMID 10380924, 10391247, 12482967, 12556497, 15066285, 15473860 and 5 more]; TCF7L1, TCF7L2 [PMID 10380924, 10391247, 12556497, 15066285, 15473860].
- Each of PPP3CA, PPP3CC controls phosphorylation of NFATC1 [PMID 10770799, 11080163]; NFATC2, NFATC3, NFATC4.
- PPP3CB controls phosphorylation of NFATC1 [PMID 10770799, 11080163]; NFATC2, NFATC3; NFATC4 [PMID 19179536].
- Each of PPP3R1, PPP3R2 controls phosphorylation of NFATC1, NFATC2, NFATC3, NFATC4.
- Each of GNA11, GNA14, GNA15, GNAQ controls production of 1D-myo-inositol 1,4,5-trisphosphate [PMID 1319997, 2558572, 3144974, 8474027, 15143197, 16452634 and 1 more]; diglyceride [PMID 7612269, 8034732, 11048639, 11118617, 11395409].
- Each of PLCB1, PLCB2 controls production of 1D-myo-inositol 1,4,5-trisphosphate [PMID 1319997, 1328213, 1708307, 2558572, 3144974, 7683662 and 35 more]; diglyceride [PMID 7612269, 8034732, 11048639, 11118617, 11395409, 11672421 and 4 more].
- PLCB3 controls production of 1D-myo-inositol 1,4,5-trisphosphate [PMID 1319997, 1328213, 1708307, 2558572, 3144974, 7683662 and 35 more]; diglyceride [PMID 1644792, 2167438, 7607669, 7612006, 7612269, 7633416 and 25 more].
- PLCB4 controls production of 1D-myo-inositol 1,4,5-trisphosphate [PMID 11672421, 11752597, 15219998, 15343367, 17376402]; diglyceride [PMID 1644792, 2167438, 7607669, 7612006, 7612269, 7633416 and 25 more].
- Each of ITPR1, ITPR2, ITPR3 controls transport of the chemical calcium(2+) [PMID 1693919, 11413485, 12471263, 15545263, 16920709, 17429043 and 5 more].
- Found in complexes with one another: CDH1, CTNNA1, CTNNB1 [PMID 11113628, 14718571, 14993280, 16038619, 16184169, 26701804].
- Found in complexes with one another: CDH10, CTNNA2, CTNNB1.
- Found in complexes with one another: CDH11, CTNNA3, CTNNB1 [PMID 25466890].
- Found in complexes with one another: CDH12, CTNNAL1, CTNNB1 [PMID 14993280].
- Found in complexes with one another: ARID1A, BCL9, CREBBP, CTNNB1, LEF1, PYGO1, SMAD1 [PMID 8995708, 9584200, 10232991, 10673036, 11212302, 11751639 and 9 more].
- Found in complexes with one another: BCL9, CHD1L, CTNNB1, EP300, PYGO2, SMAD4, TCF7L1 [PMID 10232991, 11752591, 15782138, 17719560, 26841870].
- Found in complexes with one another: BCL9, CREBBP, CTNNB1, EP400, PYGO1, SMAD5, TCF7L2 [PMID 11752591, 17072303, 17719560, 22699938].
- Found in complexes with one another: ANKRD6, AXIN1, BTRC, CSNK1A1, CTNNB1, GSK3B, PPP2CA [PMID 10906131, 11157977, 11818547, 14681455, 15972957, 16188939 and 5 more].
- Found in complexes with one another: ANKRD6, AXIN1, CSNK1A1L, CTNNB1, FBXW11, GSK3B, PPP2CB.
- Found in complexes with one another: ANKRD6, AXIN1, BTRC, CSNK1D, CTNNB1, GSK3B, PPP2R5A [PMID 11818547].
- Found in complexes with one another: ANKRD6, AXIN1, BTRC, CSNK1E, CTNNB1, GSK3B, PPP2R5B.
- Found in complexes with one another: ANKRD6, AXIN1, BTRC, CSNK1G2, CTNNB1, GSK3B, PPP2R5C.
- Found in complexes with one another: ANKRD6, AXIN1, BTRC, CSNK1G3, CTNNB1, GSK3B, PPP2R5D.
- Found in complexes with one another: AXIN1, CTNNB1, PPP2R5E, SIAH1, TBL1X [PMID 11389839].
- Found in complexes with one another: BCL9, CREBBP, CTNNB1, HELLS, LEF1, PYGO1, SMAD1.
- Found in complexes with one another: BCL9, CREBBP, CTNNB1, HLTF, LEF1, PYGO1, SMAD1.
- Found in complexes with one another: BCL9, CREBBP, CTNNB1, INO80, LEF1, PYGO1, SMAD1.
- Found in complexes with one another: AXIN1, CTNNB1, PPP2CA, SIAH2, TBL1XR1.
- Found in complexes with one another: BCL9, CREBBP, CTNNB1, LEF1, PYGO1, SMAD1, SMARCA1.
- Found in complexes with one another: BCL9, CREBBP, CTNNB1, LEF1, PYGO1, SMAD1, SMARCA2 [PMID 9710619].
- Found in complexes with one another: BCL9, CREBBP, CTNNB1, LEF1, PYGO1, SMAD1, SMARCA4 [PMID 9584200, 9710619, 11752591, 16751102, 17719560].
- Found in complexes with one another: BCL9, CREBBP, CTNNB1, LEF1, PYGO1, SMAD1, SMARCA5.
- Found in complexes with one another: BCL9, CREBBP, CTNNB1, LEF1, PYGO1, SMAD1, SMARCAL1.
- Found in complexes with one another: BCL9, CREBBP, CTNNB1, LEF1, PYGO1, SMAD1, SMARCB1 [PMID 9584200, 9710619].
- Found in complexes with one another: BCL9, CREBBP, CTNNB1, LEF1, PYGO1, SMAD1, SMARCC1 [PMID 9584200, 16751102].
- Found in complexes with one another: BCL9, CREBBP, CTNNB1, LEF1, PYGO1, SMAD1, SMARCC2 [PMID 9584200, 16751102].
- Found in complexes with one another: BCL9, CREBBP, CTNNB1, LEF1, PYGO1, SMAD1, SMARCD1.
- Found in complexes with one another: BCL9, CREBBP, CTNNB1, LEF1, PYGO1, SMAD1, SMARCD2.
- Found in complexes with one another: BCL9, CREBBP, CTNNB1, LEF1, PYGO1, SMAD1, SMARCD3.
- Found in complexes with one another: BCL9, CREBBP, CTNNB1, LEF1, PYGO1, SMAD1, SMARCE1.
- Found in complexes with one another: BCL9, CREBBP, CTNNB1, LEF1, PYGO1, SMAD1, SRCAP.
- Found in complexes with one another: AXIN1, CTNNB1, PPP2CA, SIAH1, TBL1Y.
- Found in complexes with one another: CDH13, CTNNA1, CTNNB1.
- Found in complexes with one another: CDH15, CTNNA1, CTNNB1.
- Found in complexes with one another: CDH16, CTNNA1, CTNNB1.
- Found in complexes with one another: CDH17, CTNNA1, CTNNB1.
- Found in complexes with one another: CDH18, CTNNA1, CTNNB1.
- Found in complexes with one another: CDH19, CTNNA1, CTNNB1.
- Found in complexes with one another: CDH2, CTNNA1, CTNNB1 [PMID 15908431].
- Found in complexes with one another: CDH20, CTNNA1, CTNNB1.
- Found in complexes with one another: CDH22, CTNNA1, CTNNB1.
- Found in complexes with one another: CDH23, CTNNA1, CTNNB1.
- Found in complexes with one another: CDH24, CTNNA1, CTNNB1.
- Found in complexes with one another: CDH3, CTNNA1, CTNNB1.
- Found in complexes with one another: CDH4, CTNNA1, CTNNB1.
- Found in complexes with one another: CDH5, CTNNA1, CTNNB1 [PMID 17057644, 18662404].
- Found in complexes with one another: CDH6, CTNNA1, CTNNB1.
- Found in complexes with one another: CDH7, CTNNA1, CTNNB1.
- Found in complexes with one another: CDH8, CTNNA1, CTNNB1.
- Found in complexes with one another: CDH9, CTNNA1, CTNNB1.
- Found in complexes with one another: CDHR1, CTNNA1, CTNNB1.
- Found in complexes with one another: CDHR2, CTNNA1, CTNNB1.
- Found in complexes with one another: CELSR1, CTNNA1, CTNNB1.
- Found in complexes with one another: CELSR2, CTNNA1, CTNNB1.
- Found in complexes with one another: CELSR3, CTNNA1, CTNNB1.
- Found in complexes with one another: CTNNA1, CTNNB1, DCHS1.
- Found in complexes with one another: CTNNA1, CTNNB1, FAT1.
- Found in complexes with one another: CTNNA1, CTNNB1, FAT2.
- Found in complexes with one another: CTNNA1, CTNNB1, FAT3.
- Found in complexes with one another: CTNNA1, CTNNB1, PCDH1.
- Found in complexes with one another: CTNNA1, CTNNB1, PCDH10.
- Found in complexes with one another: CTNNA1, CTNNB1, PCDH11X.
- Found in complexes with one another: CTNNA1, CTNNB1, PCDH11Y.
- Found in complexes with one another: CTNNA1, CTNNB1, PCDH12.
- Found in complexes with one another: CTNNA1, CTNNB1, PCDH15.
- Found in complexes with one another: CTNNA1, CTNNB1, PCDH18.
- Found in complexes with one another: CTNNA1, CTNNB1, PCDH19.
- Found in complexes with one another: CTNNA1, CTNNB1, PCDH20.
- Found in complexes with one another: CTNNA1, CTNNB1, PCDH7.
- Found in complexes with one another: CTNNA1, CTNNB1, PCDH8.
- Found in complexes with one another: CTNNA1, CTNNB1, PCDH9.
- Found in complexes with one another: CTNNA1, CTNNB1, PCDHA1.
- Found in complexes with one another: CTNNA1, CTNNB1, PCDHA10.
- Found in complexes with one another: CTNNA1, CTNNB1, PCDHA11.
- Found in complexes with one another: CTNNA1, CTNNB1, PCDHA12.
- Found in complexes with one another: CTNNA1, CTNNB1, PCDHA13.
- Found in complexes with one another: CTNNA1, CTNNB1, PCDHA2.
- Found in complexes with one another: CTNNA1, CTNNB1, PCDHA3.
- Found in complexes with one another: CTNNA1, CTNNB1, PCDHA4.
- Found in complexes with one another: CTNNA1, CTNNB1, PCDHA5.
- Found in complexes with one another: CTNNA1, CTNNB1, PCDHA6.
- Found in complexes with one another: CTNNA1, CTNNB1, PCDHA7.
- Found in complexes with one another: CTNNA1, CTNNB1, PCDHA8.
- Found in complexes with one another: CTNNA1, CTNNB1, PCDHA9.
- Found in complexes with one another: CTNNA1, CTNNB1, PCDHAC1.
- Found in complexes with one another: CTNNA1, CTNNB1, PCDHAC2.
- Found in complexes with one another: CTNNA1, CTNNB1, PCDHB1.
- Found in complexes with one another: CTNNA1, CTNNB1, PCDHB10.
- Found in complexes with one another: CTNNA1, CTNNB1, PCDHB11.
- Found in complexes with one another: CTNNA1, CTNNB1, PCDHB12.
- Found in complexes with one another: CTNNA1, CTNNB1, PCDHB13.
- Found in complexes with one another: CTNNA1, CTNNB1, PCDHB14.
- Found in complexes with one another: CTNNA1, CTNNB1, PCDHB15.
- Found in complexes with one another: CTNNA1, CTNNB1, PCDHB16.
- Found in complexes with one another: CTNNA1, CTNNB1, PCDHB2.
- Found in complexes with one another: CTNNA1, CTNNB1, PCDHB3.
- Found in complexes with one another: CTNNA1, CTNNB1, PCDHB4.
- Found in complexes with one another: CTNNA1, CTNNB1, PCDHB5.
- Found in complexes with one another: CTNNA1, CTNNB1, PCDHB6.
- Found in complexes with one another: CTNNA1, CTNNB1, PCDHB7.
- Found in complexes with one another: CTNNA1, CTNNB1, PCDHB8.
- Found in complexes with one another: CTNNA1, CTNNB1, PCDHGA1.
- Found in complexes with one another: CTNNA1, CTNNB1, PCDHGA10.
- Found in complexes with one another: CTNNA1, CTNNB1, PCDHGA11.
- Found in complexes with one another: CTNNA1, CTNNB1, PCDHGA12.
- Found in complexes with one another: CTNNA1, CTNNB1, PCDHGA2.
- Found in complexes with one another: CTNNA1, CTNNB1, PCDHGA3.
- Found in complexes with one another: CTNNA1, CTNNB1, PCDHGA5.
- Found in complexes with one another: CTNNA1, CTNNB1, PCDHGA6.
- Found in complexes with one another: CTNNA1, CTNNB1, PCDHGA7.
- Found in complexes with one another: CTNNA1, CTNNB1, PCDHGA8.
- Found in complexes with one another: CTNNA1, CTNNB1, PCDHGB1.
- Found in complexes with one another: CTNNA1, CTNNB1, PCDHGB2.
- Found in complexes with one another: CTNNA1, CTNNB1, PCDHGB4.
- Found in complexes with one another: CTNNA1, CTNNB1, PCDHGB6.
- Found in complexes with one another: CTNNA1, CTNNB1, PCDHGB7.
- Found in complexes with one another: CTNNA1, CTNNB1, PCDHGC3.
- Found in complexes with one another: CTNNA1, CTNNB1, PCDHGC4.
- Found in complexes with one another: CTNNA1, CTNNB1, PCDHGC5.
- Found in complexes with one another: CDH10, CTNNA1.
- Found in complexes with one another: CDH11, CTNNA1.
- Found in complexes with one another: CDH12, CTNNA1.
- Found in complexes with one another: CDH1, CTNNA2.
- Found in complexes with one another: CDH11, CTNNA2.
- Found in complexes with one another: CDH12, CTNNA2.
- Found in complexes with one another: CDH13, CTNNA2.
- Found in complexes with one another: CDH15, CTNNA2.
- Found in complexes with one another: CDH16, CTNNA2.
- Found in complexes with one another: CDH17, CTNNA2.
- Found in complexes with one another: CDH18, CTNNA2.
- Found in complexes with one another: CDH19, CTNNA2.
- Found in complexes with one another: CDH2, CTNNA2.
- Found in complexes with one another: CDH20, CTNNA2.
- Found in complexes with one another: CDH22, CTNNA2.
- Found in complexes with one another: CDH23, CTNNA2.
- Found in complexes with one another: CDH24, CTNNA2.
- Found in complexes with one another: CDH3, CTNNA2.
- Found in complexes with one another: CDH4, CTNNA2.
- Found in complexes with one another: CDH5, CTNNA2.
- Found in complexes with one another: CDH6, CTNNA2.
- Found in complexes with one another: CDH7, CTNNA2.
- Found in complexes with one another: CDH8, CTNNA2.
- Found in complexes with one another: CDH9, CTNNA2.

Genes (261): ACVR1B, ACVR1C, ANKRD6, ARID1A, ARR3, ARRB1, ARRB2, AXIN1, BCL9, BMPR1A, BMPR1B, BTRC, CDH1, CDH10, CDH11, CDH12, CDH13, CDH15, CDH16, CDH17, CDH18, CDH19, CDH2, CDH20, CDH22, CDH23, CDH24, CDH3, CDH4, CDH5, CDH6, CDH7, CDH8, CDH9, CDHR1, CDHR2, CELSR1, CELSR2, CELSR3, CER1, CHD1L, CREBBP, CSNK1A1, CSNK1A1L, CSNK1D, CSNK1E, CSNK1G2, CSNK1G3, CSNK2A2, CSNK2A3, CSNK2B, CTBP1, CTBP2, CTNNA1, CTNNA2, CTNNA3, CTNNAL1, CTNNB1, DACT1, DCHS1, DVL1, DVL2, DVL3, EP300, EP400, FAT1, FAT2, FAT3, FBXW11, FRZB, FSTL1, FZD1, FZD10, FZD2, FZD3, FZD4, FZD5, FZD6, FZD7, FZD8, FZD9, GNA11, GNA14, GNA15, GNAQ, GNB1, GNB2, GNB3, GNB4, GNG10, GNG12, GNG13, GNG2, GNG3, GNG4, GNG5, GNG7, GNG8, GSK3B, HDAC1, HDAC2, HDAC3, HDAC8, HELLS, HLTF, INO80, ITPR1, ITPR2, ITPR3, LEF1, LRP5, LRP6, MAP3K7, MAP3K7CL, NFATC1, NFATC2, NFATC3, NFATC4, NKD1, NKD2, NLK, PCDH1, PCDH10, PCDH11X, PCDH11Y, PCDH12, PCDH15, PCDH18, PCDH19, PCDH20, PCDH7, PCDH8, PCDH9, PCDHA1, PCDHA10, PCDHA11, PCDHA12, PCDHA13, PCDHA2, PCDHA3, PCDHA4, PCDHA5, PCDHA6, PCDHA7, PCDHA8, PCDHA9, PCDHAC1, PCDHAC2, PCDHB1, PCDHB10, PCDHB11, PCDHB12, PCDHB13, PCDHB14, PCDHB15, PCDHB16, PCDHB2, PCDHB3, PCDHB4, PCDHB5, PCDHB6, PCDHB7, PCDHB8, PCDHGA1, PCDHGA10, PCDHGA11, PCDHGA12, PCDHGA2, PCDHGA3, PCDHGA5, PCDHGA6, PCDHGA7, PCDHGA8, PCDHGB1, PCDHGB2, PCDHGB4, PCDHGB6, PCDHGB7, PCDHGC3, PCDHGC4, PCDHGC5, PLCB1, PLCB2, PLCB3, PLCB4, PPP2CA, PPP2CB, PPP2R5A, PPP2R5B, PPP2R5C, PPP2R5D, PPP2R5E, PPP3CA, PPP3CB, PPP3CC, PPP3R1, PPP3R2, PRKCA, PRKCB, PRKCD, PRKCE, PRKCG, PRKCH, PRKCI, PRKCQ, PRKCZ, PYGO1, PYGO2, SAG, SFRP1, SFRP2, SFRP4, SFRP5, SIAH1, SIAH2, SMAD1, SMAD4, SMAD5, SMARCA1, SMARCA2, SMARCA4, SMARCA5, SMARCAL1, SMARCB1, SMARCC1, SMARCC2, SMARCD1, SMARCD2, SMARCD3, SMARCE1, SRCAP, TBL1X, TBL1XR1, TBL1Y, TCF7L1, TCF7L2, TGFBR1, TLE1, TLE2, TLE3, TLE4, TLE6, WNT1, WNT10A, WNT10B, WNT11, WNT16, WNT2, WNT2B, WNT3, WNT3A, WNT4, WNT5A, WNT5B, WNT6, WNT7A, WNT7B, WNT8A, WNT8B, WNT9A, WNT9B
Small molecules (3): 1D-myo-inositol 1,4,5-trisphosphate; calcium(2+); diglyceride